iJB785: Glycogen and sucrose metabolism
Organism: Synechococcus elongatus PCC 7942
10 reactions and 13 genes.

1. Sucrose phosphate synthase, EC 2.4.1.14
   D-Fructose 6-phosphate + UDPglucose => H+ + Sucrose 6-phosphate + UDP  (cytosol)
   Genes: SYNPCC7942_RS04180

2. Sucrose-phosphate phosphatase, EC 3.1.3.24
   H2O + Sucrose 6-phosphate => Phosphate + Sucrose  (cytosol)
   Genes: SYNPCC7942_RS04180

3. Sucrose hydrolyzing enzyme, EC 3.2.1.26, 3.2.1.10, 2.4.1.9, 2.4.1.10, 3.2.1.48, 3.2.1.20, 2.4.1.4
   H2O + Sucrose => D-Fructose + D-Glucose  (cytosol)
   Genes: SYNPCC7942_RS02025

4. Cellulose synthase
   D-Glucose + UDPglucose => Cellulose (beta-1,4-glucan) + H2O + H+ + UDP  (cytosol)
   Genes: SYNPCC7942_RS07155 and SYNPCC7942_RS02375 and SYNPCC7942_RS10930

5. Glycogen synthase (linear extension of glycogen polymer)
   ADPglucose + Amylose => 1,4-alpha-D-glucan + ADP + H+  (cytosol)
   Genes: SYNPCC7942_RS12785

6. Glycogen phosphorylase
   1,4-alpha-D-glucan + Phosphate => Amylose + D-Glucose 1-phosphate  (cytosol)
   Genes: SYNPCC7942_RS01245

7. Glucose-1-phosphate adenylyltransferase, EC 2.7.7.27
   ATP + D-Glucose 1-phosphate + H+ => ADPglucose + Diphosphate  (cytosol)
   Genes: SYNPCC7942_RS03095

8. Glycogen branching enzyme
   1,4-alpha-D-glucan + ADPglucose => ADP + Glycogen C6H10O5 + H+  (cytosol)
   Genes: SYNPCC7942_RS05570 or SYNPCC7942_RS09580

9. Glycogen debranching enzyme
   Glycogen C6H10O5 + H2O => 1,4-alpha-D-glucan + D-Glucose  (cytosol)
   Genes: SYNPCC7942_RS00425 and SYNPCC7942_RS05240

10. ADPglucose diphosphatase, EC 3.6.1.21, 3.6.1.13, 3.6.1.9
   ADPglucose + H2O => AMP + D-Glucose 1-phosphate + 2 H+  (cytosol)
   Genes: SYNPCC7942_RS11540

Genes: SYNPCC7942_RS12785, SYNPCC7942_RS04180, SYNPCC7942_RS01245, SYNPCC7942_RS05570, SYNPCC7942_RS09580, SYNPCC7942_RS03095, SYNPCC7942_RS00425, SYNPCC7942_RS05240, SYNPCC7942_RS07155, SYNPCC7942_RS02375, SYNPCC7942_RS10930, SYNPCC7942_RS11540, SYNPCC7942_RS02025